Candidate Homo sapiens genes, from OCR of the figure and alias matching: DBP, BMAL1, CLOCK, XBP1

Caption: Activation of the ER-tethered stress sensors CREBH and IRE1α is regulated by the circadian clock. ER-to-Golgi transport and proteolytic cleavage of CREBH protein is regulated by the circadian clock through the BMAL1-AKT-GSK3β regulatory axis. Activated CREBH translocates to the nucleus, where it interacts with circadian-regulated nuclear receptors (PPARα and LXRα) or transcriptional modulators (DBP and E4BP4) to regulate expression of genes involved in lipid utilization (FA oxidation, TG lipolysis, and ketogenesis) or storage (de novo lipogenesis) pathways. The circadian clock also regulates activation of the IRE1α-XBP1 UPR pathway, which regulates the UPR and potentially metabolic pathways. Abbreviations: ER, endoplasmic reticulum; DBP, D-site-binding protein; E4BP4, E4-binding protein 4; GSK3β, glycogen synthase kinase 3 β; AKT, protein kinase B; LXRα, liver X receptor α.
Paper: Interaction between stress responses and circadian metabolism in metabolic disease. Zhao Yang, et al. Liver Res. 2017 Sep;1(3):156-162. PMC5805151, Fig. 1
Pathway figure: Interaction between stress responses and circadian metabolism in metabolic disease
